Type: peptide

Targets:
OX1 receptor [HCRTR1] (agonist, full agonist; pEC50 5.8-9.2; human; PMID 9491897, 10498827, 14691055, 12606634, 20002100, 11162621, 12208495, 21362456, 18488139)
OX2 receptor [HCRTR2] (agonist, full agonist; pEC50 6.5-10.0; human; PMID 9491897, 10498827, 12606634, 12702704, 11162621, 12208495, 18599270)

Ligand: orexin-B